Pathway figure: Photobiomodulation reduces oxidative stress in diabetic wounded fibroblast cells by inhibiting the FOXO1 signaling pathway
Paper: Photobiomodulation reduces oxidative stress in diabetic wounded fibroblast cells by inhibiting the FOXO1 signaling pathway. Naresh Kumar Rajendran, et al. J Cell Commun Signal. 2021 Jun;15(2):195-206. PMC7991023, F8

Caption: Schematic representation of possible mechanism of action of Photobiomodulation
